H2-K1: innate immunity interactions
Curated in InnateDB. Organism: Mus musculus.

Complex of 3 interactors (physical association). fluorescent resonance energy transfer, T cell, PMID 19684158